# CD200 signalling
Organism: Homo sapiens
Source: CellChatDB v2

Ligand -> receptor pairs (+ joins subunits):
CD200 -> CD200R1 (cell-cell contact; PMID 22020332)

Ligand-side genes: CD200 (OX-2 membrane glycoprotein)
Receptor genes: CD200R1 (Cell surface glycoprotein CD200 receptor 1)